Organism: Bos taurus
Type: enzyme
EC: 2.7.1.59, 2.7.1.-, 2.7.1.60
General function: Carbohydrate transport and metabolism
Specific function: Converts endogenous N-acetylglucosamine (GlcNAc), a major component of complex carbohydrates, from lysosomal degradation or nutritional sources into GlcNAc 6-phosphate. Involved in the N-glycolylneuraminic acid (Neu5Gc) degradation pathway. Also has ManNAc kinase activity (By similarity).

## Reactions
3 N-Acetyl-D-Glucosamine 6-Phosphate + 3 Adenosine diphosphate ribose => 3 Chitin + 3 Adenosine triphosphate

## Pathways
Amino Sugar Metabolism (SMP0087175); Amino-sugar metabolism; Glutamate Metabolism (SMP0087169); N-acetylneuraminate degradation

## Associated metabolites
N-Acetyl-D-glucosamine; ADP; Chitin

Protein: N-acetyl-D-glucosamine kinase (gene NAGK, UniProt Q3SZM9, BMDBP00703)